ornithine lipid N-methyltransferase
Rhea reaction RHEA:20461

Enzyme classification: EC 2.1.1.344, ornithine lipid N-methyltransferase
Equation: an N(2)-[(3R)-3-(2-saturated-acyloxy)acyl]-L-ornithine lipid + 3 S-adenosyl-L-methionine = an N,N,N-trimethylornithine lipid + 3 S-adenosyl-L-homocysteine + 3 H(+)
Participants:
- an N(2)-[(3R)-3-(2-saturated-acyloxy)acyl]-L-ornithine lipid [N2-[(3R)-3-(2-saturated-acyloxy)acyl]-L-ornithine zwitterion]: CHEBI:138473; formula C10H16N2O5R2, charge 0; SMILES *CC(=O)O[C@H](*)CC(=O)N[C@@H](CCC[NH3+])C(=O)[O-]
- 3 x S-adenosyl-L-methionine [S-adenosyl-L-methionine zwitterion]: CHEBI:59789; formula C15H23N6O5S, charge 1; SMILES C[S+](CC[C@H]([NH3+])C(=O)[O-])C[C@H]1O[C@@H](n2cnc3c(N)ncnc32)[C@H](O)[C@@H]1O
- an N,N,N-trimethylornithine lipid [N5,N5,N5-trimethyl-N2-[(3R)-3-(acyloxy)acyl]-L-ornithine betaine]: CHEBI:138481; formula C13H22N2O5R2, charge 0; SMILES *CC(=O)O[C@H](*)CC(=O)N[C@@H](CCC[N+](C)(C)C)C(=O)[O-]
- 3 x S-adenosyl-L-homocysteine [S-adenosyl-L-homocysteine zwitterion]: CHEBI:57856; formula C14H20N6O5S, charge 0; SMILES Nc1ncnc2c1ncn2[C@@H]1O[C@H](CSCC[C@H]([NH3+])C(=O)[O-])[C@@H](O)[C@H]1O
- 3 x H(+) [hydron]: CHEBI:15378; formula H, charge 1; SMILES [H+]
Reaction SMILES (left to right): *CC(=O)O[C@H](*)CC(=O)N[C@@H](CCC[NH3+])C(=O)[O-].C[S+](CC[C@H]([NH3+])C(=O)[O-])C[C@H]1O[C@@H](N2C=NC3=C2N=CN=C3N)[C@H](O)[C@@H]1O.C[S+](CC[C@H]([NH3+])C(=O)[O-])C[C@H]1O[C@@H](N2C=NC3=C2N=CN=C3N)[C@H](O)[C@@H]1O.C[S+](CC[C@H]([NH3+])C(=O)[O-])C[C@H]1O[C@@H](N2C=NC3=C2N=CN=C3N)[C@H](O)[C@@H]1O>>*CC(=O)O[C@H](*)CC(=O)N[C@@H](CCC[N+](C)(C)C)C(=O)[O-].NC1=NC=NC2=C1N=CN2[C@@H]1O[C@H](CSCC[C@H]([NH3+])C(=O)[O-])[C@@H](O)[C@H]1O.NC1=NC=NC2=C1N=CN2[C@@H]1O[C@H](CSCC[C@H]([NH3+])C(=O)[O-])[C@@H](O)[C@H]1O.NC1=NC=NC2=C1N=CN2[C@@H]1O[C@H](CSCC[C@H]([NH3+])C(=O)[O-])[C@@H](O)[C@H]1O.[H+].[H+].[H+]
Status: approved, chemically balanced.
Cross-references: MetaCyc RXN-18679; KEGG R11797
Comment: Multi-step reaction: RHEA:55028 + RHEA:55032 + RHEA:55036

Enzymes curated in Swiss-Prot (1 proteins, 1 organisms):
- Singulisphaera acidiphila (strain ATCC BAA-1392 / DSM 18658 / VKM B-2454 / MOB10): olsG, Ornithine lipid N-methyltransferase (L0D9B6; physiological direction left-to-right; experimental; PMID:25925947)

Literature: PMID:25925947
